Metabolic changes allow cancer cells to survive in circulation and promote colonization of distant organs
Metabolic requirements of the metastatic cascade. Stanislav Drapela, et al. Curr Opin Syst Biol. ;28:100381. PMC8535854, F2

After successful intravasation, cancer cells face drastic changes such as an increase in oxygen availability and high levels of ROS. To cope with this, cancer cells reprogram their metabolism towards OXPHOS and activate cellular mechanisms leading to regeneration of NADPH and induction of antioxidant systems. These include overexpression of the rate-limiting enzyme of the pentose phosphate pathway (PPP), G6PD, as well as the folate cycle, enzymes ALDH1L2 and MTHFD1, while suppressing the NADPH-consuming enzyme MTHFR. Further, CTCs increase the consumption of glutamine and cysteine to increase the synthesis of glutathione (GSH) along with other antioxidants. Activation of non-canonical antioxidants such as β-globin (HBB) and transferrin also attenuate reactive oxygen species (ROS) formation. Following survival in the circulation, cancer cells eventually colonize distant organs. Different cancer cell types display distinct organotropism. Similar to the CTCs, cancer cells metastasizing to the lungs and brain face high levels of oxidative stress. To eliminate ROS, cancer cells activate PGC-1α and stimulate the expression of antioxidant enzymes GPx1 and SOD2. Colonization of the lung also heavily relies on activation of PC and pyruvate metabolism, which are crucial for collagen-based remodeling of the ECM in the lung microenvironment via P4HA. On the other hand, cancer cells metastasizing to the brain can reprogram their metabolism to utilize non-canonical fuels such as acetate and glutamine as well as the ability to perform de novo serine synthesis to cope with the specific nutritional needs of the brain. Serine synthesis is also important for cancer cells metastasizing to the bones, which in addition to PHDGH overexpress PSPH. These cells also express calcium-sensitive receptors on their surface and activate glycolysis and lactate production. Cancer cells metastasizing to the liver upregulate ALDOB3 to switch to fructose metabolism which together with PDK-1 support the Warburg effect.

Automatic matches of the figure's words to Homo sapiens gene names (unchecked): TAM, CDH1, SRC, PRODH, IDH1, MIR210
